Reaction: H2O + 3-Chloro-D-alanine <-> Cl- + Pyruvate + NH3 (SABIO-RK)

Saccharomyces cerevisiae: D-serine ammonia-lyase (EC 4.3.1.18).
  - H2O + 3-Chloro-D-alanine => Cl- + NH3 + Pyruvate; recombinant; pH 8, 30 °C; Km(3-Chloro-D-alanine) 0.00098 M, kcat 0.48 s^-1, concentration(3-Chloro-D-alanine) 0.0002 to 0.01 M, concentration(unknown compound) 0.0015 mg/ml
  - 3-Chloro-D-alanine + H2O => Cl- + Pyruvate + NH3; recombinant; pH 8, 30 °C; concentration(Zn2+) 2.5e-06 M, concentration(3-Chloro-D-alanine) 0.0002 to 0.01 M, concentration(unknown compound) 0.0015 mg/ml, Km(3-Chloro-D-alanine) 0.00245 M, kcat 0.24 s^-1
Saccharomyces cerevisiae: D-serine ammonia-lyase (EC 4.3.1.18), DSD1 (P53095). Source: A novel zinc-dependent D-serine dehydratase from Saccharomyces cerevisiae (PMID 17937657).
  - 3-Chloro-D-alanine + H2O => Pyruvate + NH3 + Cl-; recombinant; pH 8, 30 °C; concentration(unknown compound) 0.0015 mg/ml, concentration(3-Chloro-D-alanine) 0.0002 to 0.01 M, kcat 0.22 s^-1, Km(3-Chloro-D-alanine) 0.00145 M